Compound: 4,4-Bis[4-(acetyloxy)phenyl]3-hexanone
KEGG compound C15145
Also called: 4,4-Bis(4-hydroxyphenyl)-3-hexanone diacetate

[Properties]
* Formula: C22H24O5
* Exact mass: 368.1624
* Mol weight: 368.423

[Cross-references]
* PubChem: 17396142
* ChEBI: 79663
* NIKKAJI: J2.793.128F
